CG9870, CG9870 gene product from transcript CG9870-RA (Drosophila melanogaster)
============================================================

Lipid-related gene in the LIPID MAPS Proteome Database (LMP009101). Gene ID 33425. UniProt Q9VQB8.

Synonyms: Dmel\CG9870
Map Location: 22E1-22E1
Function: Probable acetyltransferase, which acetylates the inositol ring of phosphatidylinositol during biosynthesis of GPI- anchor.
Pathway: Glycolipid biosynthesis; glycosylphosphatidylinositol- anchor biosynthesis.
Similarity: Belongs to the PIGW family.
Subcellular Location: Endoplasmic reticulum membrane ; Multi-pass membrane protein .
GO function: transferase activity, transferring acyl groups (IEA)
GO process: GPI anchor biosynthetic process (IEA)
GO component: endoplasmic reticulum membrane (IEA); integral component of membrane (IEA)
Domains: GWT1